Shift in glycolytic-mitochondrial energetics after T-H
Resveratrol Restores Sirtuin 1 (SIRT1) Activity and Pyruvate Dehydrogenase Kinase 1 (PDK1) Expression after Hemorrhagic Injury in a Rat Model. Bixi Jian, et al. Mol Med. 2014;20(1):10-16. PMC3912254, F7

Shift in glycolytic-mitochondrial energetics after T-H. Glucose undergoes glycolysis to produce pyruvate. Pyruvate may be either converted to lactate or enters mitochondria and is converted to acetyl CoA. Acetyl CoA undergoes oxidation in the citric acid cycle, and energy-rich electrons are supplied to the electron transport chain, leading to the generation of energy-rich ATP molecules. In aerobic respiration, pyruvate to acetyl CoA is the major pathway (A). In the deficiency of oxygen, such as in hemorrhage, PDK1 is activated, leading to the phosphorylation and inhibition of PDH, promoting conversion of pyruvate to lactate (B). Dotted lines indicate the less active pathway, in the respective conditions.
